A human gene variant entry

[Variations]
  mutations; OmimVar: 128674

[Networks]
  Hormone/cytokine signaling (nt06325)

[Diseases]
  Hypogonadotropic hypogonadism (H00255)

Name of this variant: PROKR2 mutations
KEGG variant 128674v1, Homo sapiens
Type: Loss of function
Gene: PROKR2  prokineticin receptor 2

[References]
  Dode C and Rondard P. PROK2/PROKR2 Signaling and Kallmann Syndrome. Front Endocrinol (Lausanne) 4:19 (2013) doi:10.3389/fendo.2013.00019
  Abreu AP et al. The role of prokineticins in the pathogenesis of hypogonadotropic hypogonadism. Neuroendocrinology 91:283-90 (2010) doi:10.1159/000308880
  Cole LW et al. Mutations in prokineticin 2 and prokineticin receptor 2 genes in human gonadotrophin-releasing hormone deficiency: molecular genetics and clinical spectrum. J Clin Endocrinol Metab 93:3551-9 (2008) doi:10.1210/jc.2007-2654
  Chen J et al. Identification and pharmacological characterization of prokineticin 2 beta as a selective ligand for prokineticin receptor 1. Mol Pharmacol 67:2070-6 (2005) doi:10.1124/mol.105.011619
